Pathway figure: Class I PI3K signal transduction pathway
Paper: Genomic Determinants of PI3K Pathway Inhibitor Response in Cancer. Britta Weigelt, et al. Front Oncol. 2012;2:109. PMC3431500, F1
Possible Homo sapiens genes, matched automatically to the figure's text: PTEN, PDK1, TSC2, TSC1, RHEB

Caption: Class I PI3K signal transduction pathway. Components of the class I PI3K signaling pathway (left) and of the mitogen-activated protein kinase (MAPK) pathway (right) recurrently targeted by genetic/epigenetic alterations in cancer are depicted with a red asterisk. Several PI3K pathway inhibitors downstream of RTKs are currently being tested in clinical trials (gray boxes). mTOR, mechanistic target of rapamycin; mTORC, mTOR complex; PI3K, phosphoinositide 3-kinase; PIP2, phosphatidylinositol 4,5-bisphosphate; PIP3, phosphatidylinositol (3,4,5)-triphosphate; PTEN, phosphatase and tensin homolog; RTK, receptor tyrosine kinase; TSC, tuberous sclerosis protein.
